A compound

Properties:
- Formula: C34H48O7
- Exact mass: 568.3400
- Mol weight: 568.74

Reactions:
- this compound + NADPH + Oxygen <=> 5-Oxoavermectin ''1a'' aglycone + NADP+ + H2O (R06467, EC 1.14.-.-)
- 2-Methylbutanoyl-CoA + 5 Methylmalonyl-CoA + 7 Malonyl-CoA + 9 NADPH + 9 H+ <=> this compound + 12 CO2 + 13 CoA + 6 H2O + 9 NADP+ (R06481)

Pathways:
- Biosynthesis of 12-, 14- and 16-membered macrolides (map00522)
- Metabolic pathways (map01100)
- Biosynthesis of secondary metabolites (map01110)

Modules:
- Avermectin biosynthesis, 2-methylbutanoyl-CoA/isobutyryl-CoA => 6,8a-Seco-6,8a-deoxy-5-oxoavermectin 1a/1b aglycone => avermectin A1a/B1a/A1b/B1b (M00777)

Classification:
- Lipids > PK  Polyketides > PK04 Macrolides and lactone polyketides

Name of this compound: 6,8a-Seco-6,8a-deoxy-5-oxoavermectin ''1a'' aglycone
KEGG compound C11977

Cross-references:
- PubChem: 14138
- ChEBI: 190261
- NIKKAJI: J2.778.614F
